# FCN1
Organism: Homo sapiens

Complexes listed under this subunit:
1. FCN1 x3 [PDB; PDB:2jhh, PDB:2d39]
2. FCN1-MASP2 lectin-protease complex: MASP2 x2, FCN1 [ComplexPortal, KEGG-MEDICUS; PMID 26489954, 23386610, 21037097, 17148457, 16116205, 14755292, 17897951; PDB:2jhk, PDB:2d39, PDB:2jhh, PDB:2jhi, PDB:2jhm, PDB:2jhl, PDB:1szb]
3. FCN1-MASP1 lectin-protease complex: FCN1, MASP1 x2 [ComplexPortal, KEGG-MEDICUS; PMID 26489954, 23386610, 21037097, 17148457, 16116205, 14755292, 17897951; PDB:3gov, PDB:2jhk, PDB:2d39, PDB:2jhh, PDB:2jhi, PDB:2jhm, PDB:2jhl, PDB:3dem]